Causal activity model. Organism: Mus musculus.

1. receptor ligand activity, enabled by Egf [PMID 11336639, PMID 22822073]
   occurs in: extracellular region [PMID 11336639, PMID 22822073]
   part of: ERBB2-EGFR signaling pathway [PMID 11336639, PMID 22822073]
   directly positively regulates (+) step 2 (Egfr epidermal growth factor receptor activity) [PMID 11336639, PMID 22822073]

2. epidermal growth factor receptor activity, enabled by Egfr [PMID 11336639, PMID 18701712]
   occurs in: plasma membrane [PMID 11336639]
   part of: ERBB2-EGFR signaling pathway [PMID 11336639, PMID 18701712]
   directly positively regulates (+) step 3 (Erbb2 protein tyrosine kinase activity) [PMID 18701712, PMID 22190492]

3. protein tyrosine kinase activity, enabled by Erbb2 [PMID 18701712]
   part of: ERBB2-EGFR signaling pathway [PMID 18701712]

Gene products: Egf, Egfr, Erbb2

Model: ERBB2-EGFR signaling pathway 5 (Mouse)
Sourced from: gomodel:R-HSA-1227986